sodium aescinate
Rattus norvegicus, Comparative Toxicogenomics Database, MeSH C584713

Sodium aescinate results in decreased expression of protein:
- Aifm2, Fth1, Gpx4, Slc7a11 (PMID 38364601)

Sodium aescinate results in increased expression of protein:
- Acsl4, Tfrc (PMID 38364601)

Sodium aescinate results in decreased expression of mRNA:
- Gpx4 (PMID 38364601)

Interactions in context:
- Dimethyl Fumarate inhibits the reaction [sodium aescinate results in decreased expression of GPX4 protein] (PMID 38364601)
- Sodium Selenite inhibits the reaction [sodium aescinate results in decreased expression of GPX4 protein] (PMID 38364601)

Effects on cell and tissue processes:
- Dimethyl Fumarate inhibits the reaction [[sodium aescinate affects cysteine metabolic process] which results in decreased abundance of Cysteine], in Kidney, Cell Line (PMID 38364601)
- [sodium aescinate affects cysteine metabolic process] which results in decreased abundance of Cysteine, in Kidney, Cell Line (PMID 38364601)
- Dimethyl Fumarate inhibits the reaction [[sodium aescinate affects glutathione metabolic process] which results in decreased abundance of Glutathione], in Kidney, Cell Line (PMID 38364601)
- ferrostatin-1 inhibits the reaction [[sodium aescinate affects glutathione metabolic process] which results in decreased abundance of Glutathione], in Kidney, Cell Line (PMID 38364601)
- [sodium aescinate affects glutathione metabolic process] which results in decreased abundance of Glutathione, in Kidney, Cell Line (PMID 38364601)
- Dimethyl Fumarate inhibits the reaction [sodium aescinate results in increased membrane lipid catabolic process], in Kidney, Cell Line (PMID 38364601)
- ferrostatin-1 inhibits the reaction [sodium aescinate results in increased membrane lipid catabolic process], in Kidney, Cell Line (PMID 38364601)
- sodium aescinate results in increased membrane lipid catabolic process, in Kidney, Cell Line (PMID 38364601)
- Sodium Selenite inhibits the reaction [sodium aescinate results in increased membrane lipid catabolic process], in Kidney, Cell Line (PMID 38364601)
- Dimethyl Fumarate inhibits the reaction [sodium aescinate results in increased negative regulation of glutathione peroxidase activity], in Kidney, Cell Line (PMID 38364601)
- ferrostatin-1 inhibits the reaction [sodium aescinate results in increased negative regulation of glutathione peroxidase activity], in Kidney, Cell Line (PMID 38364601)
- sodium aescinate results in increased negative regulation of glutathione peroxidase activity, in Kidney, Cell Line (PMID 38364601)
- Sodium Selenite inhibits the reaction [sodium aescinate results in increased negative regulation of glutathione peroxidase activity], in Kidney, Cell Line (PMID 38364601)
- ferrostatin-1 inhibits the reaction [sodium aescinate results in increased positive regulation of cell death], in Kidney, Cell Line (PMID 38364601)
- sodium aescinate results in increased positive regulation of cell death, in Kidney, Cell Line (PMID 38364601)
- sodium aescinate results in increased positive regulation of ferroptosis, in Kidney, Cell Line (PMID 38364601)
- Dimethyl Fumarate inhibits the reaction [[sodium aescinate affects reactive oxygen species metabolic process] which results in increased abundance of Reactive Oxygen Species], in Kidney, Cell Line (PMID 38364601)
- ferrostatin-1 inhibits the reaction [[sodium aescinate affects reactive oxygen species metabolic process] which results in increased abundance of Reactive Oxygen Species], in Kidney, Cell Line (PMID 38364601)
- [sodium aescinate affects reactive oxygen species metabolic process] which results in increased abundance of Reactive Oxygen Species, in Kidney, Cell Line (PMID 38364601)
- Sodium Selenite inhibits the reaction [[sodium aescinate affects reactive oxygen species metabolic process] which results in increased abundance of Reactive Oxygen Species], in Kidney, Cell Line (PMID 38364601)
